Organism: Rattus norvegicus
Source: iPTMnet
Note: the organism is that of the substrates

Substrates (phosphorylation sites) (3):
- Kirrel1 (kirre like nephrin family adhesion molecule 1): Y637 (UniProt); Y638 (UniProt); PMID 18258597
- Nphs1 (NPHS1 adhesion molecule, nephrin): Y1204 (UniProt); PMID 19179337
- Pag1 (phosphoprotein membrane anchor with glycosphingolipid microdomains 1): Y314 (UniProt); PMID 10801129

Enzyme: FYN
